Enzyme: choline monooxygenase
EC 1.14.15.7
Class: Oxidoreductases > Acting on paired donors, with incorporation or reduction of molecular oxygen > With reduced iron-sulfur protein as one donor, and incorporation of one atom of oxygen into the other donor
Systematic name: choline,reduced-ferredoxin:oxygen oxidoreductase

Reaction:
  choline + O2 + 2 reduced ferredoxin + 2 H+ = betaine aldehyde hydrate + H2O + 2 oxidized ferredoxin

Reactions in KEGG:
  Choline + Oxygen + 2 Reduced ferredoxin + 2 H+ <=> Betaine aldehyde + 2 H2O + 2 Oxidized ferredoxin (R07409)
  Choline + Oxygen + 2 Reduced ferredoxin + 2 H+ <=> Betaine aldehyde hydrate + H2O + 2 Oxidized ferredoxin (R05739)

Substrates:
  choline; O2; reduced ferredoxin; H+

Products:
  betaine aldehyde hydrate; H2O; oxidized ferredoxin

Pathways:
  Glycine, serine and threonine metabolism (map00260)
  One carbon pool by folate (map00670)
  Metabolic pathways (map01100)

Comment:
  The spinach enzyme, which is located in the chloroplast, contains a Rieske-type [2Fe-2S] cluster, and probably also a mononuclear Fe centre. Requires Mg2+. Catalyses the first step of glycine betaine synthesis. In many bacteria, plants and animals, betaine is synthesized in two steps: (1) choline to betaine aldehyde and (2) betaine aldehyde to betaine. Different enzymes are involved in the first reaction. In plants, the reaction is catalysed by this enzyme whereas in animals and many bacteria it is catalysed by either membrane-bound EC 1.1.99.1 (choline dehydrogenase) or soluble EC 1.1.3.17 (choline oxidase) [7]. The enzyme involved in the second step, EC 1.2.1.8 (betaine-aldehyde dehydrogenase), appears to be the same in plants, animals and bacteria. In some bacteria, betaine is synthesized from glycine through the actions of EC 2.1.1.156 (glycine/sarcosine N-methyltransferase) and EC 2.1.1.157 (sarcosine/dimethylglycine N-methyltransferase).

Orthologs:
  choline monooxygenase (CMO, K00499): Arabidopsis AT4G29890

History:
  EC 1.14.15.7 created 2001, modified 2002 (EC 1.14.14.4 created 2000, incorporated 2002), modified 2005, modified 2011

References:
  Brouquisse R et al. Evidence for a Ferredoxin-Dependent Choline Monooxygenase from Spinach Chloroplast Stroma. Plant Physiol 90:322-329 (1989) PMID:16666757
  Burnet M et al. Assay, Purification, and Partial Characterization of Choline Monooxygenase from Spinach. Plant Physiol 108:581-588 (1995) PMID:12228495
  Rathinasabapathi B et al. Choline monooxygenase, an unusual iron-sulfur enzyme catalyzing the first step of glycine betaine synthesis in plants: prosthetic group characterization and cDNA cloning. Proc Natl Acad Sci U S A 94:3454-8 (1997) PMID:9096415
  Russell BL et al. Osmotic stress induces expression of choline monooxygenase in sugar beet and amaranth. Plant Physiol 116:859-65 (1998) PMID:9489025
  Nuccio ML et al. Glycine betaine synthesis in transgenic tobacco expressing choline monooxygenase is limited by the endogenous choline supply. Plant J 16:101-110 (1998)
  Nuccio ML et al. The endogenous choline supply limits glycine betaine synthesis in transgenic tobacco expressing choline monooxygenase. Plant J 16:487-96 (1998) PMID:9881168
  Waditee R et al. Isolation and functional characterization of N-methyltransferases that catalyze betaine synthesis from glycine in a halotolerant photosynthetic organism Aphanothece halophytica. J Biol Chem 278:4932-42 (2003) PMID:12466265
